MNXR205550: reaction in the MetaNetX namespace

Reaction: (3S,5R)-1-pyrroline-3-hydroxy-5-carboxylic acid + 2 H2O = O2 + trans-4-hydroxy-L-proline
Not balanced or not checked.
Compounds:
- (3S,5R)-1-pyrroline-3-hydroxy-5-carboxylic acid (MNXM31144; chebi:37005), C5H7NO3, charge 0, SMILES O=C(O)[C@H]1C[C@H](O)C=N1
- H2O (WATER; mnx:WATER), H2O, charge 0, SMILES [H]O[H]
- O2 (MNXM735438; chebi:15379), O2, charge 0, SMILES O=O
- trans-4-hydroxy-L-proline (MNXM736064; chebi:58375), C5H9NO3, charge 0, SMILES O=C([O-])[C@@H]1C[C@@H](O)C[NH2+]1

The same reaction in each source database:
- VMH HMR_4782: O2 + h + trans-4-hydroxy-L-proline => 2 Water + L-1-Pyrroline-3-hydroxy-5-carboxylate
- VMH HMR_4783: O2 + h + trans-4-hydroxy-L-proline => 2 Water + L-1-Pyrroline-3-hydroxy-5-carboxylate
